RHEA:47892: N-acetyl-alpha-neuraminosyl-(2->3)-beta-D-galactosyl-(1->3)-[N-acetyl-alpha-neuraminosyl-(2->6)]-N-acetyl-beta-D-glucosaminyl-(1->3)-beta-D-galactosyl-(1->4)-beta-D-glucosyl-(1<->1')-N-acyl-sphing-4-enine + GDP-beta-L-fucose = N-acetyl-alpha-neuraminosyl-(2->3)-beta-D-galactosyl-(1->3)-alpha-L-fucosyl-(1->4)-[N-acetyl-alpha-neuraminosyl-(2->6)-N-acetyl-beta-D-glucosaminyl-(1->3)]-beta-D-galactosyl-(1->4)-beta-D-glucosyl-(1<->1')-N-acyl-sphing-4-enine + GDP + H(+)

Participants:
- N-acetyl-alpha-neuraminosyl-(2->3)-beta-D-galactosyl-(1->3)-[N-acetyl-alpha-neuraminosyl-(2->6)]-N-acetyl-beta-D-glucosaminyl-(1->3)-beta-D-galactosyl-(1->4)-beta-D-glucosyl-(1<->1')-N-acyl-sphing-4-enine [α-Neu5Ac-(2→3)-β-D-Gal-(1→3)-[α-Neu5Ac-(2→6)]-β-D-GlcNAc-(1→3)-β-D-Gal-(1→4)-β-D-Glc-(1↔1')-Cer(2−)]: CHEBI:88079; formula C67H111N4O39R, charge -2; SMILES *C(=O)N[C@@H](CO[C@@H]1O[C@H](CO)[C@@H](O[C@@H]2O[C@H](CO)[C@H](O)[C@H](O[C@@H]3O[C@H](CO[C@]4(C(=O)[O-])C[C@H](O)[C@@H](NC(C)=O)[C@H]([C@H](O)[C@H](O)CO)O4)[C@@H](O)[C@H](O[C@@H]4O[C@H](CO)[C@H](O)[C@H](O[C@]5(C(=O)[O-])C[C@H](O)[C@@H](NC(C)=O)[C@H]([C@H](O)[C@H](O)CO)O5)[C@H]4O)[C@H]3NC(C)=O)[C@H]2O)[C@H](O)[C@H]1O)[C@H](O)/C=C/CCCCCCCCCCCCC
- GDP-beta-L-fucose [GDP-β-L-fucose(2−)]: CHEBI:57273; formula C16H23N5O15P2, charge -2; SMILES C[C@@H]1O[C@H](OP(=O)([O-])OP(=O)([O-])OC[C@H]2O[C@@H](n3cnc4c(=O)[nH]c(N)nc43)[C@H](O)[C@@H]2O)[C@@H](O)[C@H](O)[C@@H]1O
- N-acetyl-alpha-neuraminosyl-(2->3)-beta-D-galactosyl-(1->3)-alpha-L-fucosyl-(1->4)-[N-acetyl-alpha-neuraminosyl-(2->6)-N-acetyl-beta-D-glucosaminyl-(1->3)]-beta-D-galactosyl-(1->4)-beta-D-glucosyl-(1<->1')-N-acyl-sphing-4-enine [α-Neu5Ac-(2→3)-β-D-Gal-(1→3)-[α-L-Fuc-(1→4)]-[α-Neu5Ac-(2→6)]-β-D-GlcNAc-(1→3)-β-D-Gal-(1→4)-β-D-Glc-(1↔1')-Cer(2−)]: CHEBI:88089; formula C73H121N4O43R, charge -2; SMILES *C(=O)N[C@@H](CO[C@@H]1O[C@H](CO)[C@@H](O[C@@H]2O[C@H](CO)[C@H](O)[C@H](O[C@@H]3O[C@H](CO[C@]4(C(=O)[O-])C[C@H](O)[C@@H](NC(C)=O)[C@H]([C@H](O)[C@H](O)CO)O4)[C@@H](O[C@@H]4O[C@@H](C)[C@@H](O)[C@@H](O)[C@@H]4O)[C@H](O[C@@H]4O[C@H](CO)[C@H](O)[C@H](O[C@]5(C(=O)[O-])C[C@H](O)[C@@H](NC(C)=O)[C@H]([C@H](O)[C@H](O)CO)O5)[C@H]4O)[C@H]3NC(C)=O)[C@H]2O)[C@H](O)[C@H]1O)[C@H](O)/C=C/CCCCCCCCCCCCC
- GDP [GDP(3−)]: CHEBI:58189; formula C10H12N5O11P2, charge -3; SMILES Nc1nc2c(ncn2[C@@H]2O[C@H](COP(=O)([O-])OP(=O)([O-])[O-])[C@@H](O)[C@H]2O)c(=O)[nH]1
- H(+) [hydron]: CHEBI:15378; formula H, charge 1; SMILES [H+]
Reaction SMILES (left to right): *C(=O)N[C@@H](CO[C@@H]1O[C@H](CO)[C@@H](O[C@@H]2O[C@H](CO)[C@H](O)[C@H](O[C@@H]3O[C@H](CO[C@]4(C(=O)[O-])C[C@H](O)[C@@H](NC(C)=O)[C@]([H])([C@H](O)[C@H](O)CO)O4)[C@@H](O)[C@H](O[C@@H]4O[C@H](CO)[C@H](O)[C@H](O[C@]5(C(=O)[O-])C[C@H](O)[C@@H](NC(C)=O)[C@]([H])([C@H](O)[C@H](O)CO)O5)[C@H]4O)[C@H]3NC(C)=O)[C@H]2O)[C@H](O)[C@H]1O)[C@H](O)/C=C/CCCCCCCCCCCCC.C[C@@H]1O[C@H](OP(=O)([O-])OP(=O)([O-])OC[C@H]2O[C@@H](N3/C=N\C4=C3N=C(N)NC4=O)[C@H](O)[C@@H]2O)[C@@H](O)[C@H](O)[C@@H]1O>>*C(=O)N[C@@H](CO[C@@H]1O[C@H](CO)[C@@H](O[C@@H]2O[C@H](CO)[C@H](O)[C@H](O[C@@H]3O[C@H](CO[C@]4(C(=O)[O-])C[C@H](O)[C@@H](NC(C)=O)[C@]([H])([C@H](O)[C@H](O)CO)O4)[C@@H](O[C@@H]4O[C@@H](C)[C@@H](O)[C@@H](O)[C@@H]4O)[C@H](O[C@@H]4O[C@H](CO)[C@H](O)[C@H](O[C@]5(C(=O)[O-])C[C@H](O)[C@@H](NC(C)=O)[C@]([H])([C@H](O)[C@H](O)CO)O5)[C@H]4O)[C@H]3NC(C)=O)[C@H]2O)[C@H](O)[C@H]1O)[C@H](O)/C=C/CCCCCCCCCCCCC.NC1=NC2=C(N=CN2[C@@H]2O[C@H](COP(=O)([O-])OP(=O)([O-])[O-])[C@@H](O)[C@H]2O)C(=O)N1.[H+]
Status: approved, chemically balanced.

Enzymes curated in Swiss-Prot (4 proteins, 4 organisms):
- Homo sapiens (Human): FUT3, 3-galactosyl-N-acetylglucosaminide 4-alpha-L-fucosyltransferase FUT3 (P21217; physiological direction left-to-right; experimental; PMID:12668675)
- Bos taurus (Bovine): FUT3, 3-galactosyl-N-acetylglucosaminide 4-alpha-L-fucosyltransferase FUT3 (Q11126; physiological direction left-to-right; by similarity)
- Pan troglodytes (Chimpanzee): FUT3, 3-galactosyl-N-acetylglucosaminide 4-alpha-L-fucosyltransferase FUT3 (O19058; physiological direction left-to-right; by similarity)
- Pongo pygmaeus (Bornean orangutan): FUT3, 3-galactosyl-N-acetylglucosaminide 4-alpha-L-fucosyltransferase FUT3 (Q8HYJ5; physiological direction left-to-right; by similarity)

Literature: PMID:12668675
